A compound

## Properties
- Formula: C18H32O2
- Exact mass: 280.2402
- Mol weight: 280.44

## Classification
- Lipids > FA  Fatty acyls > FA01 Fatty Acids and Conjugates > FA0114 Carbocyclic fatty acids
- Phytochemical compounds > Fatty acids related compounds > Fatty acids > Others

This compound is Chaulmoogric acid.
KEGG compound C08282

## Cross-references
- CAS: 29106-32-9
- PubChem: 10480
- LIPIDMAPS: LMFA01140055
- KNApSAcK: C00001212
- NIKKAJI: J11.152J
